Inhibition of the mitochondrial complex I of nigro-striatal neurons leads to parkinsonian motor deficits (part 3 of 3)
Bodea LG, Wang Y, Linnartz-Gerlach B, Kopatz J, Sinkkonen L, Musgrove R, et al. 2014. Neurodegeneration by activation of the microglial complement-phagosome pathway. J Neurosci 34(25): 8546-8556.
Borrajo A, Rodriguez-Perez AI, Villar-Cheda B, Guerra MJ, Labandeira-Garcia JL. 2014. Inhibition of the microglial response is essential for the neuroprotective effects of Rho-kinase inhibitors on MPTP-induced dopaminergic cell death. Neuropharmacology 85: 1-8
Brinkley BR, Barham SS, Barranco SC, and Fuller GM. 1974. Rotenone inhibition of spindle microtubule assembly in mammalian cells,” Experimental Cell Research. 85(1)41–46.
Brown GC, Bal-Price A (2003) Inflammatory neurodegeneration mediated by nitric oxide, glutamate, and mitochondria. Mol Neurobiol 27: 325-355
Braun RJ. (2012). Mitochondrion-mediated cell death: dissecting yeast apoptosis for a better understanding of neurodegeneration. Front Oncol 2:182.
Brzozowski MJ, Jenner P, Rose S. 2015. Inhibition of i-NOS but not n-NOS protects rat primary cell cultures against MPP(+)-induced neuronal toxicity. J Neural Transm 122(6): 779-788.
Burr SP, Klimm F, Glynos A, Prater M, Sendon P, Nash P, Powell CA, Simard ML, Bonekamp NA, Charl J, Diaz H, Bozhilova LV, Nie Y, Zhang H, Frison M, Falkenberg M, Jones N, Minczuk M, Stewart JB, Chinnery PF. Cell lineage-specific mitochondrial resilience during mammalian organogenesis. Cell. 2023 Mar 16;186(6):1212-1229.e21. doi: 10.1016/j.cell.2023.01.034. Epub 2023 Feb 23. PMID: 36827974.
Cacquevel M, Lebeurrier N, Cheenne S, Vivien D. 2004. Cytokines in neuroinflammation and Alzheimer's disease. Curr Drug Targets 5(6): 529-534.
Calne DB, Sandler M (1970) L-Dopa and Parkinsonism. Nature. 226(5240):21-4.
Cannon JR, Tapias V, Na HM, Honick AS, Drolet RE, Greenamyre JT (2009) A highly reproducible rotenone model of Parkinson's disease. Neurobiol Dis. 34(2):279-90.
Cappelletti G, Maggioni MG, Maci R. 1999. Influence of MPP+ on the state of tubulin polymerisation in NGF-differentiated PC12 cells. J Neurosci Res. 56(1):28-35.
Cao S, Theodore S, Standaert DG.2010. Fc gamma receprors are required for NF-kB signaling, microglial activation and dopaminergic neurodegeneration in an AAV-synuclein mouse model of Parkinson's disease. molecular neurodegeneration.5-42.
Cappelletti G, Pedrotti B, Maggioni MG, Maci R. 2001. Microtubule assembly is directly affected by MPP(+)in vitro. Cell Biol Int.25(10):981-4.
Castrioto A, Lozano AM, Poon YY, Lang AE, Fallis M, Moro E. 2011. Ten-year outcome of subthalamic stimulation in Parkinson disease: a blinded evaluation. Arch Neurol. 68(12):1550-6.
Chang CY, Choi DK, Lee DK, Hong YJ, Park EJ. 2013. Resveratrol confers protection against rotenone-induced neurotoxicity by modulating myeloperoxidase levels in glial cells. PLoS One 8(4): e60654.
Champy et al. (2004). Annonacin, a lipophilic inhibitor of mitochondrial complex I, induces nigral and striatal neurodegeneration in rats: possible relevance for atypical Parkinsonism in Guadeloupe. J Neurochem 88: 63-69.
Chao YX, He BP, Tay SS. 2009. Mesenchymal stem cell transplantation attenuates blood brain barrier damage and neuroinflammation and protects dopaminergic neurons against MPTP toxicity in the substantia nigra in a model of Parkinson's disease. J Neuroimmunol 216(1-2): 39-50.
Chen Y, Zhang DQ, Liao Z, Wang B, Gong S, Wang C, Zhang MZ, Wang GH, Cai H, Liao FF, Xu JP 2015. Anti-oxidant polydatin (piceid) protects against substantia nigral motor degeneration in multiple rodent models of Parkinson's disease. Mol Neurodegener. 2;10(1):4.
Chinta SJ, Andersen JK (2006) Reversible inhibition of mitochondrial complex I activity following chronic dopaminergic glutathione depletion in vitro: implications for Parkinson's disease. Free Radic Biol Med. 41(9):1442-8.
Choi WS., Kruse S.E., Palmiter R, Xia Z., (2008) Mitochondrial complex I inhibition is not required for dopaminergic neuron death induced by rotenone, MPP, or paraquat. PNAS, 105, 39, 15136-15141
Choi BS, Kim H, Lee HJ, Sapkota K, Park SE, Kim S, Kim SJ (2014) Celastrol from 'Thunder God Vine' protects SH-SY5Y cells through the preservation of mitochondrial function and inhibition of p38 MAPK in a rotenone model of Parkinson's disease. Neurochem Res. 39(1):84-96.
Chiu CC, Yeh TH, Lai SC, Wu-Chou YH, Chen CH, Mochly-Rosen D, Huang YC, Chen YJ, Chen CL, Chang YM, Wang HL, Lu CS. 2015. Neuroprotective effects of aldehyde dehydrogenase 2 activation in rotenone-induced cellular and animal models of parkinsonism. Exp Neurol. 263:244-53.
Chou AP, Li S, Fitzmaurice AG, Bronstein JM. 2010. Mechanisms of rotenone-induced proteasome inhibition. NeuroToxicology. 31:367–372. Chung YC, Kim SR, Park JY, Chung ES, Park KW, Won SY, et al. 2011. Fluoxetine prevents MPTP-induced loss of dopaminergic neurons by inhibiting microglial activation. Neuropharmacology 60(6): 963-974.
Correia SC, Santos RX, Perry G, Zhu X, Moreira PI, Smith MA. (2012). Mitochondrial importance in Alzheimer’s, Huntington’s and Parkinson’s diseases. Adv Exp Med Biol 724:205 – 221.
Cotzias GC, Papavasiliou PS, Gellene R. 1969. L-dopa in parkinson's syndrome. N Engl J Med. 281(5):272.
Cozzolino M, Ferri A, Valle C, Carri MT. (2013). Mitochondria and ALS: implications from novel genes and pathways. Mol Cell Neurosci 55:44 – 49.
Dagda RK, Banerjee TD and Janda E. 2013. How Parkinsonian Toxins Dysregulate the Autophagy Machinery. Int. J. Mol. Sci. 14:22163-22189.
Dauer W, Kholodilov N, Vila M, Trillat AC, Goodchild R, Larsen KE, Staal R, Tieu K, Schmitz Y, Yuan CA, Rocha M, Jackson-Lewis V, Hersch S, Sulzer D, Przedborski S, Burke R, Hen R. 2002. Resistance of alpha -synuclein null mice to the parkinsonian neurotoxin MPTP. Proc Natl Acad Sci U S A. 99(22):14524-9.
Dauer W, Kholodilov N, Vila M, Trillat AC, Goodchild R, Larsen KE, Staal R, Tieu K, Schmitz Y, Yuan CA, Rocha M, Jackson-Lewis V, Hersch S, Sulzer D, Przedborski S, Burke R, Hen R. 2002. Resistance of alpha -synuclein null mice to the parkinsonian neurotoxin MPTP. Proc Natl Acad Sci U S A. 99(22):14524-9.
Dauer W, Przerdborski S. 2003. Parkinson’sdisease: Mechanisms and Models.Neuron. 39, 889-9.
De Bie RM, de Haan RJ, Nijssen PC, Rutgers AW, Beute GN, Bosch DA, Haaxma R, Schmand B, Schuurman PR, Staal MJ, Speelman JD. 1999. Unilateral pallidotomy in Parkinson's disease: a randomised, single-blind, multicentre trial. Lancet. 354(9191):1665-9.
Degli Esposti M, Ghelli A. 1994. The mechanism of proton and electron transport in mitochondrial complex I. Biochim Biophys Acta.1187(2):116–120.
Dehay B, Bove J, Rodriguez-Muela N, Perier C, Recasens A, Boya P, Vila M. 2010. Pathogenic lysosomal depletion in Parkinson’s disease. J. Neurosci. 30:12535–12544.
Dehmer T, Lindenau J, Haid S, Dichgans J, Schulz JB. 2000. Deficiency of inducible nitric oxide synthase protects against MPTP toxicity in vivo. J Neurochem 74(5): 2213-2216.
Dehmelt, L and Shelley H. Neurite Outgrowth: A Flick of the Wrist. Current Biology, 2007 Volume 17, Issue 15, R611 – R614
Delp J, Cediel-Ulloa A, Suciu I, Kranaster P, van Vugt-Lussenburg BM, Munic Kos V, van der Stel W, Carta G, Bennekou SH, Jennings P, van de Water B, Forsby A, Leist M. Neurotoxicity and underlying cellular changes of 21 mitochondrial respiratory chain inhibitors. Arch Toxicol. 2021 Feb;95(2):591-615. doi: 10.1007/s00204-020-02970-5. Epub 2021 Jan 29. PMID: 33512557; PMCID: PMC7870626.
Delp J, Funke M, Rudolf F, Cediel A, Bennekou SH, van der Stel W, Carta G, Jennings P, Toma C, Gardner I, van de Water B, Forsby A, Leist M. Development of a neurotoxicity assay that is tuned to detect mitochondrial toxicants. Arch Toxicol. 2019 Jun;93(6):1585-1608. doi: 10.1007/s00204-019-02473-y. Epub 2019 Jun 12. PMID: 31190196. 
Deuschl G, Schade-Brittinger C, Krack P, Volkmann J, Schäfer H, Bötzel K, Daniels C, Deutschländer A, Dillmann U, Eisner W, Gruber D, Hamel W, Herzog J, Hilker R, Klebe S, Kloss M, Koy J, Krause M, Kupsch A, Lorenz D, Lorenzl S, Mehdorn HM, Moringlane JR, Oertel W, Pinsker MO, Reichmann H, Reuss A, Schneider GH, Schnitzler A, Steude U, Sturm V, Timmermann L, Tronnier V, Trottenberg T, Wojtecki L, Wolf E, Poewe W, Voges J; German Parkinson Study Group, Neurostimulation Section. 2006. A randomized trial of deep-brain stimulation for Parkinson's disease. N Engl J Med. 355(9):896-908.
Dexter D. T., Jenner P.. Parkinson disease: from pathology to molecular disease mechanisms. Free Radical Biology and Medicine 62 (2013) 132-144
Dietz GPH, Stockhausen KV, Dietz B et al. (2008) Membrane-permeable Bcl-xL prevents MPTP-induced dopaminergic neuronal loss in the substantia nigra. J Neurochem 104:757-765. Doi:10.1111/j.1471-4159.2007.05028.
Drolet RE, Behrouz B, Lookingland KJ, Goudreau JL, 2004. Mice lacking α-synuclein have an attenuated loss of striatal dopamine following prolonged chronic MPTP administration. Neurotoxicology. 25(5):761-9.
Drouin-Ouellet J, St-Amour I, Saint-Pierre M, Lamontagne-Prolux J, Kriz J, Barker R, Cicchetti F.2015. Toll-like receptor expression in the blood and brain of patients and a mouse of Parkinson's disease. International Journal of Neuropsychopharmacology. 1-11.
Du T, Li L, Song N, Xie J, Jiang H (2010) Rosmarinic acid antagonized 1-methyl-4-phenylpyridinium (MPP+)-induced neurotoxicity in MES23.5 dopaminergic cells. Int J Toxicol. 29(6):625-33.
Efremov RG, Sazanov LA. Respiratory complex I: 'steam engine' of the cell? Curr Opin Struct Biol. 2011 Aug;21(4):532-40. doi: 10.1016/j.sbi.2011.07.002. Epub 2011 Aug 8. Review.
Efremov RG, Sazanov LA. Structure of the membrane domain of respiratory complex I. Nature. 2011 Aug 7;476(7361):414-20. doi: 10.1038/nature10330.
EFSA Panel on Plant Protection Products and their residues (PPR); Ockleford C, Adriaanse P, Berny P, Brock T, Duquesne S, Grilli S, Hernandez-Jerez AF, Bennekou SH, Klein M, Kuhl T, Laskowski R, Machera K, Pelkonen O, Pieper S, Smith R, Stemmer M, Sundh I, Teodorovic I, Tiktak A, Topping CJ, Wolterink G, Angeli K, Fritsche E, Hernandez-Jerez AF, Leist M, Mantovani A, Menendez P, Pelkonen O, Price A, Viviani B, Chiusolo A, Ruffo F, Terron A, Bennekou SH. Investigation into experimental toxicological properties of plant protection products having a potential link to Parkinson's disease and childhood leukaemia. EFSA J. 2017 Mar 16;15(3):e04691. doi: 10.2903/j.efsa.2017.4691. PMID: 32625422; PMCID: PMC7233269. 
Emmrich JV, Hornik TC, Neher JJ, Brown GC. 2013. Rotenone induces neuronal death by microglial phagocytosis of neurons. The FEBS journal 280(20): 5030-5038.
Esposti et al. (1993) Complex I and Complex III of mitochondria have common inhibitors acting as ubiquinone antagonists. Biochem Biophys Res Commun 190(3): 1090-6.
Fasano A, Romito LM, Daniele A, Piano C, Zinno M, Bentivoglio AR, Albanese A. 2010. Motor and cognitive outcome in patients with Parkinson's disease 8 years after subthalamic implants. Brain. 133(9):2664-76.
Fato et al. (2009) Differential effects of mitochondrial complex I inhibitors on production of reactive oxygen species. Biochim Biophys Acta 1787(5): 384-392.
Feng ZH, Wang TG, Li DD, Fung P, Wilson BC, Liu B, et al. 2002. Cyclooxygenase-2-deficient mice are resistant to 1-methyl-4-phenyl1, 2, 3, 6-tetrahydropyridine-induced damage of dopaminergic neurons in the substantia nigra. Neurosci Lett 329(3): 354-358.
Feng J. Mictrotubule. A common target for parkin and Parkinson's disease toxins. Neuroscientist 2006, 12.469-76.
Ferger B, Leng A, Mura A, Hengerer B, Feldon J. 2004. Genetic ablation of tumor necrosis factor-alpha (TNF-alpha) and pharmacological inhibition of TNF-synthesis attenuates MPTP toxicity in mouse striatum. J Neurochem 89(4): 822-833.
Ferrante RJ, Schulz JB, Kowall NW, Beal MF. 1997. Systematic administration of rotenone produces selective damage in the striatum and globus pallidus, but not in the substantia nigra. Brain Research. (753). 157-2.
Ferrari-Toninelli G, Bonini SA, Cenini G, Maccarinelli G, Grilli M, Uberti D, Memo M. 2008. Dopamine receptor agonists for protection and repair in Parkinson's disease. Curr Top Med Chem. 8(12):1089-99.
Friedman LG, lachenmayer ML, Wang J, He L, Poulose SM, Komatsu M, Holstein GR, Yue Z. 2012. Disrupted autophagy leads to dopaminergic axon and dendrite degeneration and promotes presynaptic accumulation of α-synuclein and LRRK2 in the brain. The Journal of Neuroscience. 32 (22) 7585-93.
Fornai F, Lenzi P, Gesi M, Ferrucci M, Lazzeri G, Busceti C, Ruffoli R, Soldani P, Ruggieri S, Alessandri’ MG, Paparelli A. 2003. Fine structure and mechanisms underlying nigrostriatal inclusions and cell death after proteasome inhibition. The journal of neuroscience. 23 (26) 8955-6.
Fornai F., P. Lenzi, M. Gesi et al., “Methamphetamine produces neuronal inclusions in the nigrostriatal system and in PC12 cells,” Journal of Neurochemistry, vol. 88, no. 1, pp. 114–123, 2004.
Fornai F, Schlüter OM, Lenzi P, Gesi M, Ruffoli R, Ferrucci M, Lazzeri G, Busceti CL, Pontarelli F, Battaglia G, Pellegrini A, Nicoletti F, Ruggieri S, Paparelli A, Südhof TC. 2005. Parkinson-like syndrome induced by continuous MPTP infusion: Convergent roles of the ubiquitinproteasome system and _α-synuclein. PNAS. 102: 3413–3418.
Freed CR, Breeze RE, Rosenberg NL, Schneck SA, Wells TH, Barrett JN, Grafton ST, Huang SC, Eidelberg D, Rottenberg DA. 1990.
Transplantation of human fetal dopamine cells for Parkinson's disease. Results at 1 year. Arch Neurol. 47(5):505-12.
Fujita KA, Ostaszewski M, Matsuoka Y, Ghosh S, Glaab E, Trefois C, Crespo I, Perumal TM, Jurkowski W, Antony PM, Diederich N, Buttini M, Kodama A, Satagopam VP, Eifes S, Del Sol A, Schneider R, Kitano H, Balling R. 2014. Integrating pathways of Parkinson's disease in a molecular interaction map. Mol Neurobiol.49(1):88-102.
Gandhi S, Wood-Kaczmar A, Yao Z, et al. PINK1-associated Parkinson’s disease is caused by neuronal vulnerability to calcium-induced cell death. Molecular Cell. 2009;33:627–638.
Gao HM, Hong JS, Zhang W, Liu B. 2002. Distinct role for microglia in rotenone-induced degeneration of dopaminergic neurons. J Neurosci 22(3): 782-790.
Gao HM, Liu B, Hong JS. 2003. Critical role for microglial NADPH oxidase in rotenone-induced degeneration of dopaminergic neurons. J Neurosci 23(15): 6181-6187.
Gao L, Brenner D, Llorens-Bobadilla E, Saiz-Castro G, Frank T, Wieghofer P, et al. 2015. Infiltration of circulating myeloid cells through CD95L contributes to neurodegeneration in mice. J Exp Med 212(4): 469-480.
González-Rodríguez, P., Zampese, E., Stout, K.A. et al. Disruption of mitochondrial complex I induces progressive parkinsonism. Nature 599, 650–656 (2021). https://doi.org/10.1038/s41586-021-04059-0
Graier WF, Frieden M, Malli R. (2007). Mitochondria and Ca2+ signaling: old guests, new functions. Pflugers Arch 455:375–396.
Greenamyre, J T., Sherer, T.B., Betarbet, R., and Panov A.V. (2001) Critical Review Complex I and Parkinson’s Disease Life, 52: 135–141.
Greenamayre et al. 2010. Lessons from the rotenone model of Parkinson's disease. Trends pharmacol. Sci. 31(4):141-2
Griffin WS, Sheng JG, Royston MC, Gentleman SM, McKenzie JE, Graham DI, et al. 1998. Glial-neuronal interactions in Alzheimer's disease: the potential role of a 'cytokine cycle' in disease progression. Brain Pathol 8(1): 65-72.
Grivennikova, V.G., Maklashina, E.O., E.V. Gavrikova, A.D. Vinogradov (1997) Interaction of the mitochondrial NADH-ubiquinone reductase with rotenone as related to the enzyme active/inactive transition Biochim. Biophys. Acta, 1319 (1997), pp. 223–232
Gusdon AM, Fernandez-Bueno GA, Wohlgemuth S, Fernandez J, Chen J, Mathews CE. Respiration and substrate transport rates as well as reactive oxygen species production distinguish mitochondria from brain and liver. BMC Biochem. 2015 Sep 10;16:22. doi: 10.1186/s12858-015-0051-8. PMID: 26358560; PMCID: PMC4564979.
Hajieva P, Mocko JB, Moosmann B, Behl C (2009) Novel imine antioxidants at low nanomolar concentrations protect dopaminergic cells from oxidative neurotoxicity. J Neurochem. 110(1):118-32.
Hoglinger G.U. et al.2003.Chronic systemic complex I inhibition induces a hypokynetic multisystem degeneration in rats. J.neurochem 84:491-502.
Hornykiewicz O, Kish SJ. 1987. Biochemical pathophysiology of parkinson’s disease. In Parkinson’s Disease. M Yahr and K.J. Bergmann, eds (New.York: Raven Press) 19-34.
Jana S, Sinha M, Chanda D, Roy T, Banerjee K, Munshi S, Patro BS, Chakrabarti S (2011) Mitochondrial dysfunction mediated by quinone oxidation products of dopamine: Implications in dopamine cytotoxicity and pathogenesis of Parkinson's disease. Biochim Biophys Acta. 1812(6):663-73.
Jha N, Jurma O, Lalli G, Liu Y, Pettus EH, Greenamyre JT, Liu RM, Forman HJ, Andersen JK (2000) Glutathione depletion in PC12 results in selective inhibition of mitochondrial complex I activity. Implications for Parkinson's disease. J Biol Chem. 275(34):26096-101.
Johnson ME, Bobrovskaya L. 2015. An update on the rotenone models of parkinson’s disease: Their ability to reproduce features of clinical disease and model gene-environment interactions. 946). 101-16.
Heikkila RE, Nicklas WJ, Vyas I, Duvoisin RC. 1985. Dopaminergic toxicity of rotenone and the 1-methyl-4-phenylpyridinium ion after their stereotaxic administration to rats: implication for the mechanism of 1-methyl-4-phenyl-1,2,3,6-tetrahydropyridine toxicity. Neurosci Lett. 62(3):389-94.
Henderson BT, Clough CG, Hughes RC, Hitchcock ER, Kenny BG. 1991. Implantation of human fetal ventral mesencephalon to the right caudate nucleus in advanced Parkinson's disease. Arch Neurol. 48(8):822-7.
Hirsch EC, Hunot S. 2009. Neuroinflammation in Parkinson's disease: a target for neuroprotection? Lancet Neurol 8(4): 382-397. Hoglinger GU, Feger J, Annick P, Michel PP, Karine P, Champy P, Ruberg M, Wolfgang WO, Hirsch E. 2003. Chronic systemic complexI inhibition induces a hypokinetic multisystem degeneration in rats. J. Neurochem.. (84) 1-12.
Ichimaru N, Murai M, Kakutani N, Kako J, Ishihara A, Nakagawa Y, Miyoshi H. 2008.. Synthesis and Characterization of New Piperazine-Type Inhibitors for Mitochondrial NADH-Ubiquinone Oxidoreductase (Complex I). Biochemistry. 47(40)10816–10826.
Inden M, Yoshihisa Kitamura, Hiroki Takeuchi, Takashi Yanagida, Kazuyuki Takata, Yuka Kobayashi, Takashi Taniguchi, Kanji Yoshimoto, Masahiko Kaneko, Yasunobu Okuma, Takahiro Taira, Hiroyoshi Ariga and Shun Shimohama. 2007. Neurodegeneration of mouse nigrostriatal dopaminergic system induced by repeated oral administration of rotenone is prevented by 4-phenylbutyrate, a chemical chaperone. Journal of Neurochemistry. 101.(6).1491–4.
Keeney PM,Xie J,Capaldi RA,Bennett JP Jr. (2006) Parkinson's disease brain mitochondrial complex I has oxidatively damaged subunits and is functionally impaired and misassembled. J Neurosci. 10;26(19):5256-64.
Kelly PJ, Ahlskog JE, Goerss SJ, Daube JR, Duffy JR, Kall BA. 1987. Computer-assisted stereotactic ventralis lateralis thalamotomy with microelectrode recording control in patients with Parkinson's disease. Mayo Clin Proc. 62(8):655-64.
Khan MM, Kempuraj D, Zaheer S, Zaheer A. 2014. Glia maturation factor deficiency suppresses 1-methyl-4-phenylpyridinium-induced oxidative stress in astrocytes. J Mol Neurosci 53(4): 590-599.
Kim-Han JS, Dorsey JA, O’Malley KL. 2011. The parkinsonian mimetic MPP+, specifically impairs mitochondrial transport in dopamine axons. The Journal of Neuroscience. 31(19) 7212-1.
Kirk D, Rosenblad C, Burger C, Lundberg C, Johansen TE, Muzyczka N, Mandel R, Bijorklund A. 2002. Parkinson-like neurodegeneration induced by targeted overexpression of α-synuclein in the nigrostriatal system. 22(7) 2780-91.
Kirk D, Annett L, Burger C, Muzyczka N, Mandel R, Bijorklund A. 2003. Nigrostriatal α-synucleinopathy induced by viral vector-mediated overexpression of human α-synuclein: A new primate model of parkinson’s disease. PNAS (100) 2884-9.
Klein RL, King MA, Hamby ME, Meyer EM. 2002. Dopaminergic cell loss induced by human A30P α-synuclein gene transfer to the rat substantia nigra. Hum.Gene.Ther. (13) 605-2.
Koller WC (1992) When does Parkinson's disease begin? Neurology. 42(4 Suppl 4):27-31 Koopman W, Hink M, Verkaart S, Visch H, Smeitink J, Willems P. 2007. Partial complex I inhibition decreases mitochondrial motility and increases matrix protein diffusion as revealed by fluorescence correlation spectroscopy. Biochimica et Biophysica Acta 1767:940-947.
Koopman W, Willems P (2012) Monogenic mitochondrial disorders. New Engl J Med. 22;366(12):1132-41. doi: 10.1056/NEJMra1012478.
Kraft AD, Harry GJ. 2011. Features of microglia and neuroinflammation relevant to environmental exposure and neurotoxicity. International journal of environmental research and public health 8(7): 2980-3018.
Lagoa et al. (2011) Complex I and cytochrome c are molecular targets of flavonoids that inhibit hydrogen peroxide production by mitochondria. Biochimica et Biophys Acta 1807: 1562-1572.
Lang AE, Lozano AM. 1998. Parkinson's disease. Second of two parts. N Engl J Med. 339(16):1130-43.
Langston JW, ballard P, Irwin I. 1983. Chronic parkinsonism in human due to a product of meperidine-analog synthesis. Science. (219) 979-0.
Lapointe N, StHilaire M, martinoli MG, Blanchet J, gould P, Rouillard C, Cicchetti F. 2004. Rotenone induces non-specific central nervous system and systemic toxicity. The FASEB Journal express article 10.1096/fj.03-0677fje
Lauwers E, Debyser Z, Van Drope J, DeStrooper B, Nuttin B. 2003. Neuropathology and neurodegeneration in rodent brain induced by lentiviral vector-mediated overexpression of α-synuclein. Brain pathol. (13) 364-72.
Lesner, N. P., Wang, X., Chen, Z., Frank, A., Menezes, C. J., House, S., ... & Mishra, P. (2022). Differential requirements for mitochondrial electron transport chain components in the adult murine liver. Elife, 11, e80919.
Liu Y, Hu J, Wu J, Zhu C, Hui Y, Han Y, et al. 2012. alpha7 nicotinic acetylcholine receptor-mediated neuroprotection against dopaminergic neuron loss in an MPTP mouse model via inhibition of astrocyte activation. J Neuroinflammation 9: 98.
Liu Y, Li W, Tan C, Liu X, Wang X, Gui Y, Qin L, Deng F, Hu C, Chen L. 2014. Meta-analysis comparing deep brain stimulation of the globus pallidus and subthalamic nucleus to treat advanced Parkinson disease. J Neurosurg. 121(3):709-18.
Liu Y, Zeng X, Hui Y, Zhu C, Wu J, Taylor DH, et al. 2015. Activation of alpha7 nicotinic acetylcholine receptors protects astrocytes against oxidative stress-induced apoptosis: implications for Parkinson's disease. Neuropharmacology 91: 87-96.
Liu W, Kong S, Xie Q, Su J, Li W, Guo H, Li S, Feng X, Su Z, Xu Y, Lai X. Protective effects of apigenin against 1-methyl-4-phenylpyridinium ion induced neurotoxicity in PC12 cells. Int J Mol Med. 2015, 35(3):739-46.
Lloyd KG, Davidson L, Hornykiewicz O (1975) The neurochemistry of Parkinson's disease: effect of L-dopa therapy. J Pharmacol Exp Ther. 195(3):453-64.
Lo Bianco C, Ridet JL, Deglon N, Aebischer P. 2002. Alpha-synucleopathy and selective dopaminergic neuron loss in a rat lentiviral-based model of Parkinson’s disease. Proc.natl.Sci.USA (99)10813-8.
López-Lozano JJ, Bravo G, Abascal J. 1991. Grafting of perfused adrenal medullary tissue into the caudate nucleus of patients with Parkinson's disease. Clinica Puerta de Hierro Neural Transplantation Group. J Neurosurg. 75(2):234-43.
Mangano EN, Litteljohn D, So R, Nelson E, Peters S, Bethune C, et al. 2012. Interferon-gamma plays a role in paraquat-induced neurodegeneration involving oxidative and proinflammatory pathways. Neurobiol Aging 33(7): 1411-1426.
Marella M, Seo BB, Nakamaru-Ogiso E, Greenamyre JT, Matsuno-Yagi A, Yagi T (2008) Protection by the NDI1 gene against neurodegeneration in a rotenone rat model of Parkinson's disease. PLoS One. 3(1):e1433.
Marshall, L. E. & Himes, R. H. Rotenone inhibition of tubulin self-assembly. Biochim Biophys Acta 543, 590–594 (1978).
Martin LJ. (2011). Mitochondrial pathobiology in ALS. J Bioenerg Biomembr 43:569 – 579.
Matsumoto K, Asano T, Baba T, Miyamoto T, Ohmoto T. 1976. Long-term follow-up results of bilateral thalamotomy for parkinsonism. Appl Neurophysiol. 39(3-4):257-60.
McGeer PL, McGeer EG. 1998. Glial cell reactions in neurodegenerative diseases: Pathophysiology and therapeutic interventions. Alzheimer DisAssocDisord 12 Suppl. 2: S1-S6.
McNaught KS, Jenner P. 2001. Proteasomal function is impaired in substantia nigra in Parkinson’s disease. Neurosci. Lett. 297, 191– 194. McNaught KSC, Olanow W, Halliwell B. 2001. Failure of the ubiquitine-proteasome system in parkinson’s disease. Nature Rev. Neurosci. (2) 589-4.
McNaught KS, Belizaire R, Isacson O, Jenner P, Olanow CW. 2003. Altered proteasomal function in sporadic Parkinson’s disease. Exp. Neurol. 179, 38– 46.
Moldovan AS, Groiss SJ, Elben S, Südmeyer M, Schnitzler A, Wojtecki L. 2015. The treatment of Parkinson's disease with deep brain stimulation: current issues. Neural Regen Res. 10(7):1018-22.
Mudò G, Mäkelä J, Di Liberto V, Tselykh TV, Olivieri M, Piepponen P, Eriksson O, Mälkiä A, Bonomo A, Kairisalo M, Aguirre JA, Korhonen L, Belluardo N, Lindholm D. (2012) Transgenic expression and activation of PGC-1α protect dopaminergic neurons in the MPTP mouse model of Parkinson's disease. Cell Mol Life Sci. 69(7):1153-65.
Narabayashi H, Yokochi F, Nakajima Y. 1984. Levodopa-induced dyskinesia and thalamotomy. J Neurol Neurosurg Psychiatry. 47(8):831-9. Nataraj J, Manivasagam T, Justin Thenmozhi A, Essa MM 2015. Lutein protects dopaminergic neurons against MPTP-induced apoptotic death and motor dysfunction by ameliorating mitochondrial disruption and oxidative stress. Nutr Neurosci. 2015 Mar 2. [Epub ahead of print].
Obeso JA, Rodríguez-Oroz MC, Rodríguez M, Lanciego JL, Artieda J, Gonzalo N, Olanow CW (2000) Pathophysiology of the basal ganglia in Parkinson's disease. Trends Neurosci. 23(10 Suppl):S8-19.
Offen D, Beart PM, Cheung NS et al. (1998) Transegnic mice expressing human Bcl-2 in their neurons are resistant to 6-hydroxydopamine and 1-methyl-4-phenyl-1,2,3,6- tetrahydropyridine neurotoxicity. PNAS 95:5789-5794
O’Malley KL. 2010. The role of axonopathy in Parkinson’s disease. 2010. Experimental Neurobiology. (19). 115-19.
Okun, J.G, Lümmen, P and Brandt U., (1999) Three Classes of Inhibitors Share a Common Binding Domain in Mitochondrial Complex I (NADH:Ubiquinone Oxidoreductase) J. Biol. Chem. 274: 2625-2630. doi:10.1074/jbc.274.5.2625
Pan T, Kondo S, Le W, Jankovic J. 2008. The role of autophagy-lysosome pathway in neurodegeneration associated with Parkinson’s disease. Brain. 131, 1969-1978.
Park C.et al. (2003) Quercetin protects the hydrogen peroxide-induced apoptosis via inhibition of mitochondrial dysfunction in H9c2 cardiomyoblast cells. Biochem Pharmacol 66(7): 1287-1295.
Park SE, Sapkota K, Choi JH, Kim MK, Kim YH, Kim KM, Kim KJ, Oh HN, Kim SJ, Kim S (2014) Rutin from Dendropanax morbifera Leveille protects human dopaminergic cells against rotenone induced cell injury through inhibiting JNK and p38 MAPK signaling. Neurochem Res. 39(4):707-18.
Parker WD Jr, Boyson SJ, Parks JK. 1989. Abnormalities of the electron transport chain in idiopathic Parkinson's disease. Ann Neurol.26(6):719-23.
pasqualiL, Caldarazzo-Ienco Fornai . (2014). MPTP neurotoxicity:actions, mechanisms, and animal modeling of Parkinson's disease. In: Kostrzewa RM (ed) Handbook of neurotoxicity. Springer, Heidelberg, pp237-275.
Peschanski M, Defer G, N'Guyen JP, Ricolfi F, Monfort JC, Remy P, Geny C, Samson Y, Hantraye P, Jeny R. 1994. Bilateral motor improvement and alteration of L-dopa effect in two patients with Parkinson's disease following intrastriatal transplantation of foetal ventral mesencephalon. Brain. 117 ( Pt 3):487-99.
Petroske E, Meredith GE, Callen S, Totterdell S, Lau YS (2001) Mouse model of Parkinsonism: a comparison between subacute MPTP and chronic MPTP/probenecid treatment. Neuroscience. 106(3):589-601.
Powers ET1, Morimoto RI, Dillin A, Kelly JW, Balch WE. 2009.. Biological and Chemical Approaches to Diseases of Proteostasis Deficiency. Ann. Rev. Biochem 78: 959–91.
Purisai MG, McCormack AL, Cumine S, Li J, Isla MZ, Di Monte DA. 2007. Microglial activation as a priming event leading to paraquat-induced dopaminergic cell degeneration. Neurobiol Dis 25(2): 392-400. Parker WD Jr, Parks JK, Swerdlow RH (2008) Complex I deficiency in Parkinson's disease frontal cortex. Brain Res. 1189:215-8.
Qian L, Wu HM, Chen SH, Zhang D, Ali SF, Peterson L, et al. 2011. beta2-adrenergic receptor activation prevents rodent dopaminergic neurotoxicity by inhibiting microglia via a novel signaling pathway. J Immunol 186(7): 4443-4454.
Rappold PM et al.2014. Drp1 inhibition attenuates neurotoxicity and dopamine release deficits in vivo. Nature Communications. 5:5244 doi: 10.1038/ncomms6244.
Ren Y. et al., 2005. Selectivwe vulnerabity of dopaminergic neurons to microtubule depolymerisation. J. Bio. Chem. 280:434105-12. Reynolds GP, Garrett NJ (1986) Striatal dopamine and homovanillic acid in Huntington's disease. J Neural Transm. 65(2):151-5.
Riederer BM, Pellier V, Antonsson B, Di Paolo G, Stimpson SA, Lütjens R, Catsicas S, Grenningloh G. Regulation of microtubule dynamics by the neuronal growth-associated protein SCG10. Proc Natl Acad Sci U S A. 1997 Jan 21;94(2):741-5. doi: 10.1073/pnas.94.2.741. PMID: 9012855; PMCID: PMC19584.
Rojo AI, Innamorato NG, Martin-Moreno AM, De Ceballos ML, Yamamoto M, Cuadrado A. 2010. Nrf2 regulates microglial dynamics and neuroinflammation in experimental Parkinson's disease. Glia 58(5): 588-598.
Ros-Bernal F, Hunot S, Herrero MT, Parnadeau S, Corvol JC, Lu L, et al. 2011. Microglial glucocorticoid receptors play a pivotal role in regulating dopaminergic neurodegeneration in parkinsonism. Proc Natl Acad Sci U S A 108(16): 6632-6637.
Rossignol R, Malgat M, Mazat JP, Letellier T. Threshold effect and tissue specificity. Implication for mitochondrial cytopathies. J Biol Chem. 1999 Nov 19;274(47):33426-32. doi: 10.1074/jbc.274.47.33426. PMID: 10559224.
Rossignol R, Letellier T, Malgat M, Rocher C, Mazat JP. Tissue variation in the control of oxidative phosphorylation: implication for mitochondrial diseases. Biochem J. 2000 Apr 1;347 Pt 1(Pt 1):45-53. PMID: 10727400; PMCID: PMC1220929.
Rubio-Perez JM, Morillas-Ruiz JM. 2012. A review: inflammatory process in Alzheimer's disease, role of cytokines. ScientificWorldJournal 2012: 756357.
Salama M, Helmy B, El-Gamal M, Reda A, Ellaithy A, Tantawy D, et al. 2013. Role of L-thyroxin in counteracting rotenone induced neurotoxicity in rats. Environmental toxicology and pharmacology 35(2): 270-277.
Sandström J, Broyer A, Zoia D, Schilt C, Greggio C1, Fournier M, Do KQ, Monnet-Tschudi F. Potential mechanisms of development-dependent adverse effects of the herbicide paraquat in 3D rat brain cell cultures.Neurotoxicology. 2017 May;60:116-124. doi: 10.1016/j.neuro.2017.04.010. Epub 2017 Apr 30.
Saravanan KS, Sindhu KM, Senthilkumar KS, Mohanakumar KP. 2006. L-deprenyl protects against rotenone-induced, oxidative stress-mediated dopaminergic neurodegeneration in rats. Neurochem Int.49(1):28-40.
Sathe K, Maetzler W, Lang JD, Mounsey RB, Fleckenstein C, Martin HL, et al. 2012. S100B is increased in Parkinson's disease and ablation protects against MPTP-induced toxicity through the RAGE and TNF-alpha pathway. Brain 135(Pt 11): 3336-3347.
Schapira AH, Cooper JM, Dexter D, Jenner P, Clark JB, and Marsden CD. 1989. Mitochondrial complex I de. ciency in Parkinson’s disease. Lancet. 1,1269.
Scott R, Gregory R, Hines N, Carroll C, Hyman N, Papanasstasiou V, Leather C, Rowe J, Silburn P, Aziz T. 1998. Neuropsychological, neurological and functional outcome following pallidotomy for Parkinson's disease. A consecutive series of eight simultaneous bilateral and twelve unilateral procedures. Brain. 121 ( Pt 4):659-75.
Sherer TB, Betarbet R, Stout AK, Lund S, Baptista M, Panov AV, Cookson MR, Greenamyre JT. 2002. An in vitro model of Parkinson's disease: linking mitochondrial impairment to altered alpha-synuclein metabolism and oxidative damage. J Neurosci. 22(16):7006-15.
Sherer TB, Betarbet R, Testa CM, Seo BB, Richardson JR, Kim JH, et al. 2003. Mechanism of toxicity in rotenone models of Parkinson’s disease. J Neurosci. 23:10756–64.
Sherer TB, Richardson JR, Testa CM, Seo BB, Panov AV, Yagi T, Matsuno-Yagi A, Miller GW, Greenamyre JT (2007) Mechanism of toxicity of pesticides acting at complex I: relevance to environmental etiologies of Parkinson's disease. J Neurochem. 100(6):1469-79.
Shulman JM, DeJager PL, Feany MB. 2011. Parkinson’s disease: Genetics and Pathogenesis. Annu.Rev.Pathol.Mech.Dis. 6:193-2
Shults CW. 2004. Mitochondrial dysfunction and possible treatments in Parkinson’s disease–a review. Mitochondrion 4:641– 648.
Singer TP, Ramsay RR.The reaction sites of rotenone and ubiquinone with mitochondrial NADH dehydrogenase. Biochim Biophys Acta. 1994 Aug 30;1187(2):198-202.
Spencer DD, Robbins RJ, Naftolin F, Marek KL, Vollmer T, Leranth C, Roth RH, Price LH, Gjedde A, Bunney BS. 1992. Unilateral transplantation of human fetal mesencephalic tissue into the caudate nucleus of patients with Parkinson's disease. N Engl J Med. 1992 Nov 26;327(22):1541-8
Sriram K, Matheson JM, Benkovic SA, Miller DB, Luster MI, O'Callaghan JP. 2002. Mice deficient in TNF receptors are protected against dopaminergic neurotoxicity: implications for Parkinson's disease. Faseb J 16(11): 1474-1476.
Sulzer D, Surmeier DJ. 2013. Neuronal vulnerability, pathogenesis, and Parkinson’s disease. Movement Disorders. 28 (6) 715-24.
Surmeier DJ1, Guzman JN, Sanchez-Padilla J, Goldberg JA. 2010. What causes the death of dopaminergic neurons in Parkinson's disease? Prog Brain Res. 2010;183:59-77. doi: 10.1016/S0079-6123(10)83004
Silva MA, Mattern C, Häcker R, Tomaz C, Huston JP, Schwarting RK. 1997. Increased neostriatal dopamine activity after intraperitoneal or intranasal administration of L-DOPA: on the role of benserazide pretreatment. Synapse. 27(4):294-302.
Szibor M, Gainutdinov T, Fernandez-Vizarra E, Dufour E, Gizatullina Z, Debska-Vielhaber G, Heidler J, Wittig I, Viscomi C, Gellerich F, Moore AL. Bioenergetic consequences from xenotopic expression of a tunicate AOX in mouse mitochondria: Switch from RET and ROS to FET. Biochim Biophys Acta Bioenerg. 2020 Feb 1;1861(2):148137. doi: 10.1016/j.bbabio.2019.148137. Epub 2019 Dec 9. PMID: 31825809.
Swerdlow RH, Parks JK, Miller SW, Tuttle JB, Trimmer PA, Sheehan JP, Bennett JP Jr, Davis RE, Parker WD Jr (1996) Origin and functional consequences of the complex I defect in Parkinson's disease. Ann Neurol. 40(4):663-71.
Taetzsch T, Block ML. 2013. Pesticides, microglial NOX2, and Parkinson's disease. J Biochem Mol Toxicol 27(2): 137-149.
Tansey MG, Goldberg MS. 2009. Neuroinflammation in Parkinson's disease: Its role in neuronal death and implications for therapeutic intervention. Neurobiol Dis.
Tebby C, Gao W, Delp J, Carta G, van der Stel W, Leist M, Jennings P, van de Water B, Bois FY. A quantitative AOP of mitochondrial toxicity based on data from three cell lines. Toxicol In Vitro. 2022 Jun;81:105345. doi: 10.1016/j.tiv.2022.105345. Epub 2022 Mar 10. PMID: 35278637.
Thomas B., Banerjee R.,Starkova NN., Zhang S., Calingasan NY, Yang L., Wille E., Lorenzo B., Ho D., Beal M., Starkov A. 2012. Mitochondrial permeability transition pore component cyclophilin D distinguishes nigrostriatal dopaminergic death paradigms in the MPTP mouse model of Parkinson's disease. Antioxidants & redox signaling 16 (9) 855-68
Thundyil J, Lim KL. 2014. DAMPs and Neurodegeneration. Ageing research reviews.
Tieu Kim, Imm Jennifer. 2014. Mitochondrial dynamics as potential therapeutic target for Parkinson’s disease? ACNR 14 (1) 6-8.
Tseng YT, Chang FR, Lo YC2. 2014. The Chinese herbal formula Liuwei dihuang protects dopaminergic neurons against Parkinson's toxin through enhancing antioxidative defense and preventing apoptotic death. Phytomedicine. 21(5):724-33.
Uitti RJ, Ahlskog JE. 1996. Comparative Review of Dopamine Receptor Agonists in Parkinson's Disease. C NS Drugs. 5(5):369-88.
Uitti RJ, Wharen RE Jr, Turk MF, Lucas JA, Finton MJ, Graff-Radford NR, Boylan KB, Goerss SJ, Kall BA, Adler CH, Caviness JN, Atkinson EJ. 1997. Unilateral pallidotomy for Parkinson's disease: comparison of outcome in younger versus elderly patients. Neurology. 49(4):1072-7.
van der Stel W, Carta G, Eakins J, Darici S, Delp J, Forsby A, Bennekou SH, Gardner I, Leist M, Danen EHJ, Walker P, van de Water B, Jennings P. Correction to: Multiparametric assessment of mitochondrial respiratory inhibition in HepG2 and RPTEC/TERT1 cells using a panel of mitochondrial targeting agrochemicals. Arch Toxicol. 2020 Aug;94(8):2731-2732. doi: 10.1007/s00204-020-02849-5. Erratum for: Arch Toxicol. 2020 Aug;94(8):2707-2729. doi: 10.1007/s00204-020-02792-5. PMID: 32720191; PMCID: PMC7645484. 
van der Stel, Wanda; Bennekou, Susanne Hougaard; Carta, Giada; Eakins, Julie; Delp, Johannes; Forsby, Anna; Kamp, Hennicke; Gardner, Ian; Zdradil, Barbara; Pastor, Manual (2020) ENV/JM/MONO(2020)22 CASE STUDY ON THE USE OF INTEGRATED APPROACHES TO TESTING AND ASSESSMENT FOR IDENTIFICATION AND CHARACTERISATION OF PARKINSONIAN HAZARD LIABILITY OF DEGUELIN BY AN AOP-BASED TESTING AND READ ACROSS APPROACH Series on Testing and Assessment No. 326
van der Stel W, Yang H, Vrijenhoek NG, Schimming JP, Callegaro G, Carta G, Darici S, Delp J, Forsby A, White A, le Dévédec S, Leist M, Jennings P, Beltman JB, van de Water B, Danen EHJ. Mapping the cellular response to electron transport chain inhibitors reveals selective signaling networks triggered by mitochondrial perturbation. Arch Toxicol. 2022 Jan;96(1):259-285. doi: 10.1007/s00204-021-03160-7. Epub 2021 Oct 13. PMID: 34642769; PMCID: PMC8748354. 
Vivekanantham S, Shah S, Dewji R,Dewji A, Khatri C & Ologunde R.2014. Neuroinflammation in Parkinson's disease: role in neurodegeneration and tissue repair. International Journal Of NeuroscienceAccepted. Author Version Posted Online.
Walter BL, Vitek JL. 2004. Surgical treatment for Parkinson's disease. Lancet Neurol. 3(12):719-28.
Widner H, Tetrud J, Rehncrona S, Snow B, Brundin P, Gustavii B, Björklund A, Lindvall O, Langston JW. 1992. Bilateral fetal mesencephalic grafting in two patients with parkinsonism induced by 1-methyl-4-phenyl-1,2,3,6-tetrahydropyridine (MPTP). N Engl J Med. 26;327(22):1556-63.
walker DG, Lue LF, Serrano G, Adler CH, Caviness JN, Sue LI, Beach T.2016. altered expression patterns of inflammation-associated and trophic molecules in substantia nigra and striatum brain samples from Parkinson's disease, incidental Lewy Body disease and normal control cases. Frontiers in Neuroscience. 9:507.
Wang Q, Chu CH, Oyarzabal E, Jiang L, Chen SH, Wilson B, et al. 2014. Subpicomolar diphenyleneiodonium inhibits microglial NADPH oxidase with high specificity and shows great potential as a therapeutic agent for neurodegenerative diseases. Glia 62(12): 2034-2043.
Wang T, Zhang W, Pei Z, Block M, Wilson B, Reece JM, et al. 2006. Reactive microgliosis participates in MPP+-induced dopaminergic neurodegeneration: role of 67 kDa laminin receptor. Faseb J 20(7): 906-915.
Wen Y, Li W, Poteet EC, Xie L, Tan C, Yan LJ, Ju X, Liu R, Qian H, Marvin MA, Goldberg MS, She H, Mao Z, Simpkins JW, Yang SH (2011) Alternative mitochondrial electron transfer as a novel strategy for neuroprotection. J Biol Chem. 286(18):16504-15.
Wu XF, Block ML, Zhang W, Qin L, Wilson B, Zhang WQ, et al. 2005. The role of microglia in paraquat-induced dopaminergic neurotoxicity. Antioxidants & redox signaling 7(5-6): 654-661.
Wu RM, Mohanakumar KP, Murphy DL, Chiueh CC. 1994. Antioxidant mechanism and protection of nigral neurons against MPP+ toxicity by deprenyl (selegiline). Ann N Y Acad Sci. 17;738:214-21.
Yadav S, Gupta SP, Srivastava G, Srivastava PK, Singh MP. 2012. Role of secondary mediators in caffeine-mediated neuroprotection in maneb- and paraquat-induced Parkinson's disease phenotype in the mouse. Neurochem Res 37(4): 875-884.
Zaltieri M, Longhena F, Pizzi M, Missale C, Spano P, Bellucci A. 2015. Mitochondrial Dysfunction and α-Synuclein Synaptic Pathology in Parkinson's Disease: Who's on First? Parkinsons Dis. 2015:108029.
Zhou F, Wu JY, Sun XL, Yao HH, Ding JH, Hu G. 2007. Iptakalim alleviates rotenone-induced degeneration of dopaminergic neurons through inhibiting microglia-mediated neuroinflammation. Neuropsychopharmacology 32(12): 2570-2580.
Zhu JH, Horbinski C, Guo F, Watkins S, Uchiyama Y, Chu CT. 2007.Regulation of autophagy by extracellular signal-regulated protein kinases during 1-methyl-4-phenylpyridinium-induced cell death. Am. J. Pathol. 170:75–86.
- Revision of AOP3 (Project: NP/EFSA/PREV/2024/02):
Search strings 
Each strategy followed this structure: Stressor AND Parkinson 
Parkinson’s Disease 
PubMed | ("Parkinsonian Disorders"[MeSH Terms:noexp] OR "Parkinson Disease"[MeSH Terms] OR "Lewy Body Disease"[MeSH Terms] OR "lewy bodies/pathology"[MeSH Terms] OR "Synucleinopathies"[MeSH Terms:noexp] OR "Tremor"[MeSH Terms]) OR (Parkinson* [Title/Abstract] OR paralys*-agitans[Title/Abstract] OR Shaking-pals*[Title/Abstract] OR Synuclein*-Patholog*[Title/Abstract] OR synucleinopathol*[Title/Abstract] OR synuclein*-linked-disease*[Title/Abstract] OR synuclein*-linked-neurodegenerat*[Title/Abstract] OR synuclein*-linked-neuro-degenerat*[Title/Abstract] OR synuclein-linked*-oligodendrogliopath*[Title/Abstract] OR TREMOR*[Title/Abstract] OR QUIVER*[TITLE/ABSTRACT] OR ((LEWY*[tiab]) AND (DEMENT*[Title/Abstract] OR DISEASE*[Title/Abstract] OR PATHOL*[TIAB] OR DISORDER*[tiab])))
EMBASE | ('parkinsonism'/exp OR 'Parkinson disease'/de OR 'synucleinopathy'/de OR 'tremor'/exp OR 'diffuse Lewy body disease'/exp OR 'Lewy body'/exp) OR (Parkinson*:ti,ab,kw OR paralys*-agitans:ti,ab,kw OR Shaking-pals*:ti,ab,kw OR Synuclein*-Patholog*:ti,ab,kw OR synucleinopathol*:ti,ab,kw OR synuclein*-linked-disease*:ti,ab,kw OR synuclein*-linked-neurodegenerat*:ti,ab,kw OR synuclein*-linked-neuro-degenerat*:ti,ab,kw OR synuclein-linked*-oligodendrogliopath*:ti,ab,kw OR TREMOR*:ti,ab,kw OR QUIVER*:ti,ab,kw OR ((LEWY*:ti,ab,kw) AND (DEMENT*:ti,ab,kw OR DISEASE*:ti,ab,kw OR PATHOL*:ti,ab,kw OR DISORDER*:ti,ab,kw)))
Scopus | ( ( ( TITLE-ABS-KEY ( lewy* AND ( dement* OR disease* OR pathol* OR disorder* ) ) ) OR ( TITLE-ABS-KEY ( parkinson* OR paralys*-agitans OR shaking-pals* OR synuclein*-patholog* OR synucleinopathol* OR synuclein*-linked-disease* OR synuclein*-linked-neurodegenerat* OR synuclein*-linked-neuro-degenerat* OR synuclein-linked*-oligodendrogliopath* OR tremor* OR quiver* ) ) ) )
Web of Science | TS=((Parkinson* OR paralys*-agitans OR Shaking-pals* OR Synuclein*-Patholog* OR synucleinopathol* OR synuclein*-linked-disease* OR synuclein*-linked-neurodegenerat* OR synuclein*-linked-neuro-degenerat* OR synuclein-linked*-oligodendrogliopath* OR TREMOR* OR QUIVER*) OR (LEWY* AND (DEMENT* OR DISEASE* OR PATHOL* OR DISORDER*)) and Preprint Citation Index (Exclude – Database))
Mitochondrial dysfunction
PubMed | ((((((oxygen*[Title/Abstract] OR ROS[Title/Abstract] OR oxidative-stress*[Title/Abstract] OR free-radical*[Title/Abstract] OR superoxide*[Title/Abstract] OR hydrogen-peroxide[Title/Abstract] OR peroxyl-radical*[Title/Abstract] OR electron-transport*[Title/Abstract] OR electron-transfer[Title/Abstract] OR ETC[Title/Abstract] OR respirat*[Title/Abstract] OR oxidative-phosphoryl*[Title/Abstract] OR redox[Title/Abstract] OR bioenerget*[Title/Abstract] OR metabol*[Title/Abstract] OR ATP-synth*[Title/Abstract] OR adenosine-triphosphate-synth*[Title/Abstract] OR catabolism*[Title/Abstract] OR anabolism*[Title/Abstract] OR energ*-product*[Title/Abstract] OR Membran*[Title/Abstract] OR transmembran*[Title/Abstract] OR potential*[Title/Abstract] OR permeabil*[Title/Abstract] OR hypox*[Title/Abstract] OR toxic*[Title/Abstract] OR intox*[Title/Abstract] OR poison*[Title/Abstract] OR contaminat*[Title/Abstract] OR hazard*[Title/Abstract] OR adverse-effect*[Title/Abstract] OR deleteri*[Title/Abstract] OR noxious[Title/Abstract] OR harmful[Title/Abstract] OR detrimental[Title/Abstract] OR oxidation[Title/Abstract]) AND (mitochondr*[Title/Abstract] OR mtDNA[Title/Abstract])) OR (((Mitochondr*[Title/Abstract] OR mtDNA[Title/Abstract] OR Megaconial[Title/Abstract] OR Pleoconial[Title/Abstract] OR Carbamyl-Phosphate-Synth*[Title/Abstract] OR Carbamoylphosphate-Synth*[Title/Abstract] OR CarbamylPhosphate-Synth*[Title/Abstract] OR Carbamoyl-phosphate-Synth*[Title/Abstract] OR CPS-I[Title/Abstract] OR CPS-1[Title/Abstract] OR Cytochrome-c-Oxidas*[Title/Abstract] OR Cox[Title/Abstract] OR Cytochrome-Oxidas*[Title/Abstract] OR Complex[Title/Abstract] OR Multiple-Acyl-CoA-Dehydrogenas*[Title/Abstract] OR Electron-Transfer-Flavoprotein*[Title/Abstract] OR ETFA[Title/Abstract] OR ETFB[Title/Abstract] OR ETFDH[Title/Abstract] OR Pyruvate-Carboxylas*[Title/Abstract] OR PDH[Title/Abstract] OR Pyruvate-Dehydrogenas*[Title/Abstract] OR PDHC[Title/Abstract] OR NADH[Title/Abstract] OR succinate-coenzyme-Q[Title/Abstract] OR succinate-CoQ[Title/Abstract] OR succinate-dehydrogen*[Title/Abstract] OR ubiquinol-cytochrom*[Title/Abstract] OR ubiquin*[Title/Abstract] OR respiratory-chain[Title/Abstract] OR Oxidative-Phosphorylat*[Title/Abstract])) AND (Deficien*[Title/Abstract] OR lack*[Title/Abstract] OR decreas*[Title/Abstract] OR reduct*[Title/Abstract] OR diminut*[Title/Abstract] OR deteriorat*[Title/Abstract] OR Diseas*[Title/Abstract] OR disorder*[Title/Abstract] OR dysfunction*[Title/Abstract] OR Defect*[Title/Abstract] OR insufficien*[Title/Abstract] OR inadequac*[Title/Abstract] OR impair*[Title/Abstract] OR loss[Title/Abstract] OR shortag*[Title/Abstract] OR diminish*[Title/Abstract] OR deplet*[Title/Abstract] OR degenerat*[Title/Abstract] OR Myopath*[Title/Abstract] OR Encephalomyopath*[Title/Abstract] OR syndrom*[Title/Abstract] OR condition*[Title/Abstract] OR abnormal*[Title/Abstract] OR patholog*[Title/Abstract] OR cytopath*[Title/Abstract] OR malfunction*[Title/Abstract] OR anomal*[Title/Abstract] OR damag*[Title/Abstract] OR shrink*[Title/Abstract] OR atroph*[Title/Abstract] OR injur*[Title/Abstract] OR compromis*[Title/Abstract] OR disturb*[Title/Abstract] OR fail*[Title/Abstract] OR breakdown[Title/Abstract] OR declin*[Title/Abstract] OR weaken*[Title/Abstract] OR fragilit*[Title/Abstract] OR instabil*[Title/Abstract]))) OR (Subacute-Necrotizing-Encephalomyel*[Title/Abstract] OR Subacute-Necrotizing-Encephalopath*[Title/Abstract] OR CPEO[Title/Abstract] OR Glutaric-Acidur*[Title/Abstract] OR MADD[Title/Abstract] OR MADDs[Title/Abstract] OR methylmalonic-acidur*[Title/Abstract] OR Ethylmalonic-Adipic-Acidur*[Title/Abstract] OR Ethylmalonic-Adipicacidur*[Title/Abstract] OR Glutaric-Acidem*[Title/Abstract] OR Abnormal-Pyruvate-Metabolism[Title/Abstract] OR Lactic-Acidosis[Title/Abstract] OR mtODE[Title/Abstract] OR oxidative-damage-specific-endonucl*[Title/Abstract] OR MTP[Title/Abstract] OR MOMP[Title/Abstract] OR mitochondriopath*[Title/Abstract] OR MNGIE[Title/Abstract])) OR (Alper*-disease*[Title/Abstract] OR Alper*-syndrom*[Title/Abstract] OR Alpers-Huttenlocher-diseas*[Title/Abstract] OR Alpers-Huttenlocher syndrom*[Title/Abstract])) OR (progressive[Title/Abstract] AND poliodystrophy*[Title/Abstract])) OR (((("mitochondrial oxidative damage endonuclease" [Supplementary Concept]) OR "Oxygen Consumption"[Mesh]) OR "Mitochondrial Diseases"[Mesh]) OR "Membrane Potential, Mitochondrial"[Mesh]) (Oxygen-Consumpt*[Title/Abstract] OR Anaerobic-Threshold*[Title/Abstract] OR Metabolic-Equivalent*[Title/Abstract])
Stressors
Deguelin
PubMed | ("deguelin" [Supplementary Concept] or deguelin*[tiab])
EMBASE | ('deguelin'/exp OR deguelin*:ti,ab,kw,tn)
Scopus | ( TITLE-ABS-KEY ( deguelin ) )
Web of Science | (TS=(deguelin)
Fenpyroximate
PubMed | ("fenpyroximate" [Supplementary Concept] or fenpyroximat*[tiab])
EMBASE | ('fenpyroximate'/exp OR fenpyroximat*:ti,ab,kw,tn)
Scopus | ( TITLE-ABS-KEY ( fenpyroximat* ) )
Web of Science | TS=(fenpyroximat*)
Pyrimidifen
PubMed | "pyrimidifen" [Supplementary Concept] OR Pyrimidifen[tiab]
EMBASE | Pyrimidifen:ti,ab,kw,tn
Scopus | TITLE-ABS-KEY ( piyrimidifen* ) )
Web of Science | TS=(pyrimidifen*)
Tebufenpyrad
PubMed | ("4-chloro-N-((4-(1,1-dimethylethyl)phenyl)methyl)-3-ethyl-1-methyl-1H-pyrazole-5-carboxamide" [Supplementary Concept] OR Tebufenpyrad[TIAB] OR MK239[TIAB])
EMBASE | ('tebufenpyrad'/exp OR (tebufenpyrad:ti,ab,kw,tn OR mk239:ti,ab,kw,tn))
Scopus | ( TITLE-ABS-KEY ( Tebufenpyrad* OR mk239 ) )
Web of Science | (TS=(Tebufenpyrad* OR mk239)